trans-2-enoyl-CoA reductase (NADPH)
Rhea reaction RHEA:33763

Enzyme classification: EC 1.3.1.38, trans-2-enoyl-CoA reductase (NADPH)
Equation: a (2E)-enoyl-CoA + NADPH + H(+) = a 2,3-saturated acyl-CoA + NADP(+)
Left side:
- a (2E)-enoyl-CoA [2,3-trans-enoyl CoA(4−)]: CHEBI:58856; formula C24H33N7O17P3SR, charge -4; SMILES [1*]/C=C/C(=O)SCCNC(=O)CCNC(=O)[C@H](O)C(C)(C)COP(=O)([O-])OP(=O)([O-])OC[C@H]1O[C@@H](n2cnc3c(N)ncnc32)[C@H](O)[C@@H]1OP(=O)([O-])[O-]
- NADPH [NADPH(4−)]: CHEBI:57783; formula C21H26N7O17P3, charge -4; SMILES NC(=O)C1=CN([C@@H]2O[C@H](COP(=O)([O-])OP(=O)([O-])OC[C@H]3O[C@@H](n4cnc5c(N)ncnc54)[C@H](OP(=O)([O-])[O-])[C@@H]3O)[C@@H](O)[C@H]2O)C=CC1
- H(+) [hydron]: CHEBI:15378; formula H, charge 1; SMILES [H+]
Right side:
- a 2,3-saturated acyl-CoA [3-substituted propionyl-CoA(4−)]: CHEBI:65111; formula C24H35N7O17P3SR, charge -4; SMILES [1*]CCC(=O)SCCNC(=O)CCNC(=O)[C@H](O)C(C)(C)COP(=O)([O-])OP(=O)([O-])OC[C@H]1O[C@@H](n2cnc3c(N)ncnc32)[C@H](O)[C@@H]1OP(=O)([O-])[O-]
- NADP(+) [NADP(3−)]: CHEBI:58349; formula C21H25N7O17P3, charge -3; SMILES NC(=O)c1ccc[n+]([C@@H]2O[C@H](COP(=O)([O-])OP(=O)([O-])OC[C@H]3O[C@@H](n4cnc5c(N)ncnc54)[C@H](OP(=O)([O-])[O-])[C@@H]3O)[C@@H](O)[C@H]2O)c1
Reaction SMILES (left to right): [1*]/C=C/C(=O)SCCNC(=O)CCNC(=O)[C@H](O)C(C)(C)COP(=O)([O-])OP(=O)([O-])OC[C@H]1O[C@@H](N2C=NC3=C2N=CN=C3N)[C@H](O)[C@@H]1OP(=O)([O-])[O-].NC(=O)C1=CN([C@@H]2O[C@H](COP(=O)([O-])OP(=O)([O-])OC[C@H]3O[C@@H](N4C=NC5=C4N=CN=C5N)[C@H](OP(=O)([O-])[O-])[C@@H]3O)[C@@H](O)[C@H]2O)C=CC1.[H+]>>[1*]CCC(=O)SCCNC(=O)CCNC(=O)[C@H](O)C(C)(C)COP(=O)([O-])OP(=O)([O-])OC[C@H]1O[C@@H](N2C=NC3=C2N=CN=C3N)[C@H](O)[C@@H]1OP(=O)([O-])[O-].NC(=O)C1=CC=C[N+]([C@@H]2O[C@H](COP(=O)([O-])OP(=O)([O-])OC[C@H]3O[C@@H](N4C=NC5=C4N=CN=C5N)[C@H](OP(=O)([O-])[O-])[C@@H]3O)[C@@H](O)[C@H]2O)=C1
Status: approved, chemically balanced.
Gene Ontology function: GO:0019166 trans-2-enoyl-CoA reductase (NADPH) activity
Cross-references: EcoCyc TRANSENOYLCOARED-RXN; MetaCyc TRANSENOYLCOARED-RXN; KEGG R07162
Specific form of: a 2,3-saturated acyl-CoA + NADP(+) = a 2,3-dehydroacyl-CoA + NADPH + H(+) (RHEA:22460)
General form of 3 reaction(s):
- a very-long-chain 2,3-saturated fatty acyl-CoA + NADP(+) = a very-long-chain (2E)-enoyl-CoA + NADPH + H(+) (RHEA:14473)
- a long-chain (2E)-enoyl-CoA + NADPH + H(+) = a long-chain 2,3-saturated fatty acyl-CoA + NADP(+) (RHEA:87663)
- a medium-chain (2E)-enoyl-CoA + NADPH + H(+) = a medium-chain 2,3-saturated fatty acyl-CoA + NADP(+) (RHEA:87667)

Enzymes curated in Swiss-Prot (7 proteins, 7 organisms):
- Cavia porcellus (Guinea pig): PECR, Peroxisomal trans-2-enoyl-CoA reductase (Q9JIF5; physiological direction left-to-right; experimental; PMID:10811639)
- Euglena gracilis: TER, Trans-2-enoyl-CoA reductase (Q5EU90; physiological direction left-to-right; experimental; PMID:15569691, PMID:30650145)
- Homo sapiens (Human): PECR, Peroxisomal trans-2-enoyl-CoA reductase (Q9BY49; physiological direction left-to-right; experimental; PMID:10811639)
- Mus musculus (Mouse): Pecr, Peroxisomal trans-2-enoyl-CoA reductase (Q99MZ7; physiological direction left-to-right; by similarity)
- Pongo abelii (Sumatran orangutan) (Pongo pygmaeus abelii): PECR, Peroxisomal trans-2-enoyl-CoA reductase (Q5RCH8; physiological direction left-to-right; by similarity)
- Rattus norvegicus (Rat): Pecr, Peroxisomal trans-2-enoyl-CoA reductase (Q9WVK3; physiological direction left-to-right; by similarity)
- Schizosaccharomyces pombe (strain 972 / ATCC 24843) (Fission yeast): SPBC646.07c, Putative enoyl reductase C646.07c (O94511)

Literature: PMID:12890667, PMID:6759504, PMID:18479707, PMID:10811639, PMID:12654921
